Pathway: protoheme biosynthesis
Organism: Stenotrophomonas maltophilia (strain R551-3)

Class: Porphyrin-containing compound metabolism

Sub-pathway: protoheme from protoporphyrin-IX
Step 1 of 1: Ferrochelatase, gene hemH (Smal_3991), UniProt B4SNS0, EC 4.98.1.1
  heme b + 2 H(+) = protoporphyrin IX + Fe(2+) [RHEA:22584]
  Location: Cytoplasm
  Function: Catalyzes the ferrous insertion into protoporphyrin IX.
  Evidence for the pathway: by sequence model
